MNXR99599: Flavodoxin reductase (NADPH)

Reaction: 2 Flavodoxin semi oxidized (MNXM145809) + NADPH (MNXM738702) = NADP(+) (MNXM5) + 2 Flavodoxin reduced (MNXM6271)
Not balanced or not checked.
Compounds:
- Flavodoxin semi oxidized (MNXM145809; biggM:flxso)
- NADPH (MNXM738702; chebi:57783), C21H26N7O17P3, charge -4, SMILES NC(=O)C1=CN([C@@H]2O[C@H](COP(=O)([O-])OP(=O)([O-])OC[C@H]3O[C@@H](N4C=NC5=C4N=CN=C5N)[C@H](OP(=O)([O-])[O-])[C@@H]3O)[C@@H](O)[C@H]2O)C=CC1
- NADP(+) (MNXM5; chebi:58349), C21H25N7O17P3, charge -3, SMILES NC(=O)C1=CC=C[N+]([C@@H]2O[C@H](COP(=O)([O-])OP(=O)([O-])OC[C@H]3O[C@@H](N4C=NC5=C4N=CN=C5N)[C@H](OP(=O)([O-])[O-])[C@@H]3O)[C@@H](O)[C@H]2O)=C1
- Flavodoxin reduced (MNXM6271; biggM:flxr)

The same reaction in each source database:
- BiGG FLDR2 (Flavodoxin reductase (NADPH)): 2 Flavodoxin reduced + H+ + Nicotinamide adenine dinucleotide phosphate = 2 Flavodoxin semi oxidized + Nicotinamide adenine dinucleotide phosphate - reduced
